One subsystem of Published model iMA945, a genome-scale metabolic model of an organism that the file does not name: 23 reactions.
The model file names no subsystems; reactions are grouped by the subsystem or pathway that their identifiers have in BiGG, VMH, KEGG or MetaCyc, so a group may be only a fragment of its pathway.

1. adenylosuccinate lyase, EC 4.3.2.2
   25aics <=> aicar + fum  (cytoplasm)

2. phosphoribosylaminoimidazolecarboxamide formyltransferase, EC 2.1.2.3
   10fthf + aicar <=> fprica + thf  (cytoplasm)

3. IMP cyclohydrolase, EC 2.1.2.3, 3.5.4.10
   h2o + imp <=> fprica  (cytoplasm)

4. phosphoribosylglycinamide formyltransferase, EC 2.1.2.2
   10fthf + gar <=> fgam + h + thf  (cytoplasm)

5. phosphoribosylformylglycinamidine synthase, EC 6.3.5.3
   atp + fgam + gln-L + h2o => adp + fpram + glu-L + h + pi  (cytoplasm)

6. phosphoribosylaminoimidazole synthase, EC 6.3.3.1
   atp + fpram => adp + air + 2 h + pi  (cytoplasm)

7. phosphoribosylaminoimidazole carboxylase, EC 6.3.4.18
   air + atp + hco3 => 5caiz + adp + h + pi  (cytoplasm)

8. phosphoribosylaminoimidazole carboxylase (mutase rxn), EC 5.4.99.18
   5aizc <=> 5caiz  (cytoplasm)

9. adenylsuccinate lyase, EC 4.3.2.2
   dcamp <=> amp + fum  (cytoplasm)

10. aspartate carbamoyltransferase, EC 2.1.3.2
   asp-L + cbp => cbasp + h + pi  (cytoplasm)

11. dihydroorotase, EC 3.5.2.3
   dhor-S + h2o <=> cbasp + h  (cytoplasm)

12. CTP synthase (glutamine), EC 6.3.4.2
   atp + gln-L + h2o + utp => adp + ctp + glu-L + 2 h + pi  (cytoplasm)

13. dihydoorotic acid dehydrogenase (quinone8)
   dhor-S + q8 => orot + q8h2  (cytoplasm)

14. orotate phosphoribosyltransferase, EC 2.4.2.10
   orot5p + ppi <=> orot + prpp  (cytoplasm)

15. glutamine phosphoribosyldiphosphate amidotransferase, EC 2.4.2.14
   gln-L + h2o + prpp => glu-L + ppi + pram  (cytoplasm)

16. phosphoribosylglycinamide synthase, EC 6.3.4.13
   atp + gly + pram <=> adp + gar + h + pi  (cytoplasm)

17. GAR transformylase-T, EC 2.1.2, 2.1.2.-
   atp + for + gar => adp + fgam + h + pi  (cytoplasm)

18. dihydroorotic acid (menaquinone-8)
   dhor-S + mqn8 => mql8 + orot  (cytoplasm)

19. orotidine-5'-phosphate decarboxylase, EC 4.1.1.23
   h + orot5p => co2 + ump  (cytoplasm)

20. adenylosuccinate synthase, EC 6.3.4.4
   asp-L + gtp + imp => dcamp + gdp + 2 h + pi  (cytoplasm)

21. GMP reductase, EC 1.7.1.7
   gmp + 2 h + nadph => imp + nadp + nh4  (cytoplasm)

22. IMP dehydrogenase, EC 1.1.1.205
   h2o + imp + nad => h + nadh + xmp  (cytoplasm)

23. GMP synthase, EC 6.3.5.2
   atp + gln-L + h2o + xmp => amp + glu-L + gmp + 2 h + ppi  (cytoplasm)

Subsystem: Purine and Pyrimidine Biosynthesis